Organism: Homo sapiens

Receptors in cell-cell communication lists:
- HCN2 (Potassium/sodium hyperpolarization-activated cyclic nucleotide-gated channel 2): listed by MetaLinksDB; metabolite inhibition; score 700
- KCNH2 (Voltage-gated inwardly rectifying potassium channel KCNH2): listed by MetaLinksDB; metabolite inhibition; score 938
- KCNK2 (Potassium channel subfamily K member 2): listed by MetaLinksDB; metabolite activation; score 914
- SCN5A (Sodium channel protein type 5 subunit alpha): listed by MetaLinksDB; metabolite inhibition; score 700

Ligand: Chloroform